orotate phosphoribosyltransferase
EC 2.4.2.10
Class: Transferases > Glycosyltransferases > Pentosyltransferases
Systematic name: orotidine-5'-phosphate:diphosphate phospho-alpha-D-ribosyl-transferase
Also called: orotidylic acid phosphorylase; orotidine-5'-phosphate pyrophosphorylase; OPRTase; orotate phosphoribosyl pyrophosphate transferase; orotic acid phosphoribosyltransferase; orotidine 5'-monophosphate pyrophosphorylase; orotidine monophosphate pyrophosphorylase; orotidine phosphoribosyltransferase; orotidylate phosphoribosyltransferase; orotidylate pyrophosphorylase; orotidylic acid pyrophosphorylase; orotidylic phosphorylase; orotidylic pyrophosphorylase

## Reaction
orotidine 5'-phosphate + diphosphate = orotate + 5-phospho-alpha-D-ribose 1-diphosphate

## Reactions in KEGG
5-FU + 5-Phospho-alpha-D-ribose 1-diphosphate <=> 5-Fluorouridine monophosphate + Diphosphate (R08231)
Orotidine 5'-phosphate + Diphosphate <=> Orotate + 5-Phospho-alpha-D-ribose 1-diphosphate (R01870)

## Substrates
orotidine 5'-phosphate; diphosphate

## Products
orotate; 5-phospho-alpha-D-ribose 1-diphosphate

## Pathways
Pyrimidine metabolism (map00240)
Drug metabolism - other enzymes (map00983)
Metabolic pathways (map01100)

## Comment
The enzyme from higher eukaryotes also catalyses the reaction listed as EC 4.1.1.23, orotidine-5'-phosphate decarboxylase.

## Orthologs
uridine monophosphate synthetase (UMPS, K13421): human UMPS; Arabidopsis AT3G54470
orotate phosphoribosyltransferase (pyrE, K00762): budding yeast URA5, URA10; E. coli pyrE

## History
EC 2.4.2.10 created 1961, modified 1986

## References
Jones ME et al. Orotate phosphoribosyltransferase: orotidylate decarboxylase (Ehrlich ascites cell). Methods Enzymol 51:155-67 (1978) PMID:692383
LIEBERMAN I et al. Enzymatic synthesis of pyrimidine nucleotides; orotidine-5'-phosphate and uridine-5'-phosphate. J Biol Chem 215:403-51 (1955) PMID:14392174
McClard RW et al. Isolation and initial characterization of the single polypeptide that synthesizes uridine 5'-monophosphate from orotate in Ehrlich ascites carcinoma. Purification by tandem affinity chromatography of uridine-5'-monophosphate synthase. Biochemistry 19:4699-706 (1980) PMID:6893554
